Curated chemical-gene interactions, Comparative Toxicogenomics Database
Organism: Caenorhabditis elegans

Effects on cell and tissue processes:
- the compound inhibits the reaction [[calycosin-7-O-beta-D-glucoside affects reactive oxygen species metabolic process] which results in increased abundance of Reactive Oxygen Species] (PMID 29350786)

Compound: 6-hydroxy-2,5,7,8-tetramethylchroman-2-carboxylic acid (MeSH C010643)
